Relations of Homo sapiens LIPK in Comparative Toxicogenomics Database, through Pathway Commons

LIPK is affected by Arsenic [PMID 32525701]; Lactic Acid [PMID 30851411]; Polystyrenes [PMID 25102311].